Data on one enzyme class from the literature (BRENDA) (part 5 of 9)
Reaction: 2-aminobut-2-enoate = 2-iminobutanoate

Ki:
- inhibition kinetics, overview; Escherichia coli [Asimakopoulou 2013]

IC50:
- 0.001 mM for L-aminoethoxyvinylglycine (pH 8.2, 37°C); Escherichia coli [Asimakopoulou 2013]
- 0.0011 mM for aminooxyacetic acid (pH 8.2, 37°C); Escherichia coli [Asimakopoulou 2013]
- 0.0012 mM for 2-(4-methoxyanilino)-2-oxoethyl-(2E)-2-[(3-fluoropyridin-2-yl)methylidene]hydrazine-1-carbodithioate (pH not specified in the publication, temperature not specified in the publication); Homo sapiens [Bhattacharjee 2017]
- 0.0048 mM for hydroxylamine (pH 8.2, 37°C); Escherichia coli [Asimakopoulou 2013]
- 0.005 mM for Na2S4 (wild type enzyme, at pH 7.5 and 30°C); Rattus norvegicus [Araki 2023]
- 0.007 mM for Na2S3 (wild type enzyme, at pH 7.5 and 30°C); Rattus norvegicus [Araki 2023]
- 0.014 mM for Beta-cyanoalanine (pH 8.2, 37°C); Escherichia coli [Asimakopoulou 2013]
- 0.02 mM for Na2S2 (wild type enzyme, at pH 7.5 and 30°C); Rattus norvegicus [Araki 2023]
- 0.04 mM for propargylglycine (pH 8.2, 37°C); Escherichia coli [Asimakopoulou 2013]
- 0.065 mM for DL-propargylglycine (pH 7.4, 37°C); Leishmania major [Giordana 2014]
- 0.289 mM for trifluoroalanine (pH 8.2, 37°C); Escherichia coli [Asimakopoulou 2013]
- 0.66 mM for iodoacetate (protein bound to polyethylene glycol, pH not specified in the publication, temperature not specified in the publication); Aspergillus carneus [El-Sayed 2015b]
- 0.91 mM for propargylglycine (native enzyme, pH not specified in the publication, temperature not specified in the publication); Aspergillus carneus [El-Sayed 2015b]
- 0.98 mM for iodoacetate (native enzyme, pH not specified in the publication, temperature not specified in the publication); Aspergillus carneus [El-Sayed 2015b]
- 1.34 mM for 6-diazo-5-oxonorleucine (protein bound to polyethylene glycol, pH not specified in the publication, temperature not specified in the publication); Aspergillus carneus [El-Sayed 2015b]
- 1.49 mM for propargylglycine (protein bound to polyethylene glycol, pH not specified in the publication, temperature not specified in the publication); Aspergillus carneus [El-Sayed 2015b]
- 2.16 mM for 6-diazo-5-oxonorleucine (native enzyme, pH not specified in the publication, temperature not specified in the publication); Aspergillus carneus [El-Sayed 2015b]

KM:
- Michaelis-Menten kinetics; Saccharomyces cerevisiae [Hopwood 2014]
- 0.029 mM for L-Cys (pH 8.0, 37°C); Oenococcus oeni [Knoll 2011]
- 0.032 mM for L-cystine; Neurospora sp. [Flavin 1964]
- 0.069 mM for L-Cys (pH 8.0, 37°C); Oenococcus oeni [Knoll 2011]
- 0.09 mM for L-cysteine (pH 7.2, 25°C, recombinant wild-type enzyme); Saccharomyces cerevisiae [Hopwood 2014]
- 0.1 mM for beta-chloro-L-alanine (Y123F/Y124F mutant, 20 mM potassium phosphate buffer, pH 7.4, 25°C); Treponema denticola [Cellini 2004]
- 0.11 mM for L-cysteine (pH 7.2, 25°C, recombinant mutant E48A); Saccharomyces cerevisiae [Hopwood 2014]
- 0.12 mM for meso-cystine; Neurospora sp. [Flavin 1964]
- 0.17 mM for beta-chloro-L-alanine (Y123F mutant, 20 mM potassium phosphate buffer, pH 7.4, 25°C); Treponema denticola [Cellini 2004]
- 0.18 mM for L-cysteine (pH 7.2, 25°C, recombinant mutant E48Q); Saccharomyces cerevisiae [Hopwood 2014]
- 0.204 mM for L-cystathionine; Streptomyces phaeochromogenes [Nagasawa 1984]
- 0.209 mM for DL-lanthionine; Streptomyces phaeochromogenes [Nagasawa 1984]
- 0.21 mM for L-cysteine (wild-type, pH 9.0, 40°C); Toxoplasma gondii [Maresi 2018]
- 0.232 mM for L-cystathionine (pH 8.0, 37°C); Oenococcus oeni [Knoll 2011]
- 0.236 mM for L-cystathionine (pH 8.0, 37°C); Oenococcus oeni [Knoll 2011]
- 0.271 mM for L-cystine (wild type enzyme, at pH 7.5 and 37°C); Rattus norvegicus [Araki 2023]
- 0.308 mM for L-cystine (mutant enzyme C171V, at pH 7.5 and 37°C); Rattus norvegicus [Araki 2023]
- 0.32 mM for L-cystine (mutant enzyme C136V/C171V, at pH 7.5 and 37°C); Rattus norvegicus [Araki 2023]
- 0.39 mM for Lanthionine; Neurospora sp. [Flavin 1964]
- 0.4 mM for L-cystathionine (for variant S403); Homo sapiens [Zhu 2008]
- 0.4 mM for L-cysteine (mutant N360S, pH 9.0, 40°C); Toxoplasma gondii [Maresi 2018]
- 0.4 mM for L-cysteine (pH 7.2, 25°C, recombinant mutant E48D); Saccharomyces cerevisiae [Hopwood 2014]
- 0.4 mM for L-cysteine (pH 7.2, 25°C, recombinant mutant E48Q/E333Q); Saccharomyces cerevisiae [Hopwood 2014]
- 0.42 mM for L-cystathionine (His-tagged recombinant wild type enzyme, in 50 mM potassium phosphate, pH 7.8, at 25°C); Saccharomyces cerevisiae [Farsi 2009]
- 0.45 mM for L-cystathionine (native wild type enzyme, in 50 mM potassium phosphate, pH 7.8, at 25°C); Saccharomyces cerevisiae [Farsi 2009]
- 0.46 mM for L-cysteine; Saccharomyces cerevisiae [Yamagata 2002]
- 0.5 mM for L-cystathionine; Homo sapiens [Steegborn 1999, Sun 2009]
- 0.5 mM for L-cysteine (pH 7.2, 25°C, recombinant mutant E48A/E333A); Saccharomyces cerevisiae [Hopwood 2014]
- 0.5 mM for L-cysteine (pH 7.2, 25°C, recombinant mutant E48D/E333D); Saccharomyces cerevisiae [Hopwood 2014]
- 0.51 mM for djenkolic acid (wild-type, pH 9.0, 40°C); Toxoplasma gondii [Maresi 2018]
- 0.554 mM for L-cystine (mutant enzyme C136V, at pH 7.5 and 37°C); Rattus norvegicus [Araki 2023]
- 0.6 mM for L-cystathionine (for mutant T67I); Homo sapiens [Zhu 2008]
- 0.6 mM for L-cystathionine (for variant I403); Homo sapiens [Zhu 2008]
- 0.62 mM for L-cysteine (pH 8.0, 37°C); Streptococcus anginosus [Yoshida 2002b]
- 0.68 mM for L-cysteine (pH 7.6, 37°C); Streptococcus gordonii [Yoshida 2002a]
- 0.7 mM for L-cysteine (pH 7.2, 25°C, recombinant mutant E333Q); Saccharomyces cerevisiae [Hopwood 2014]
- 0.7 mM for O-acetyl-L-serine (pH 7.2, 25°C, recombinant mutant E48D/E333D); Saccharomyces cerevisiae [Hopwood 2014]
- 0.71 mM for L-cystathionine (pH 7.2, 25°C, recombinant wild-type enzyme); Saccharomyces cerevisiae [Hopwood 2014]
- 0.72 mM for L-cystathionine (for mutant Q240E); Homo sapiens [Zhu 2008]
- 0.75 mM for L-cysteine (pH 7.6, 37°C); Streptococcus sobrinus [Yoshida 2002a]
- 0.76 mM for D-alanine (racemization, Y123F/Y124F mutant, 20 mM potassium phosphate buffer, pH 7.4, 25°C); Treponema denticola [Cellini 2004]
- 0.76 mM for L-cystathionine (pH 7.2, 25°C, recombinant mutant E48A); Saccharomyces cerevisiae [Hopwood 2014]
- 0.76 mM for L-cysteine (mutant enzyme E339Y, in 50 mM sodium phosphate buffer (pH 8.2) , at 37°C); Homo sapiens [Huang 2009]
- 0.81 mM for L-cystathionine; Mus musculus [Okuno 2005]
- 0.81 mM for L-cystathionine (mutant enzyme E48F, in 50 mM potassium phosphate, pH 7.8, at 25°C); Saccharomyces cerevisiae [Farsi 2009]
- 0.82 mM for L-cystathionine (mutant enzyme E48A, in 50 mM potassium phosphate, pH 7.8, at 25°C); Saccharomyces cerevisiae [Farsi 2009]
- 0.86 mM for djenkolic acid (mutant N360S, pH 9.0, 40°C); Toxoplasma gondii [Maresi 2018]
- 0.87 mM for L-cystathionine (pH 7.2, 25°C, recombinant mutant E48D); Saccharomyces cerevisiae [Hopwood 2014]
- 0.88 mM for L-cysteine (pH 7.6, 37°C); Streptococcus anginosus [Yoshida 2002a]
- 0.9 mM for L-cystathionine (pH 7.2, 25°C, recombinant mutant E48Q); Saccharomyces cerevisiae [Hopwood 2014]
- 0.9 mM for L-cystathionine (wild-type, pH 9.0, 40°C); Toxoplasma gondii [Maresi 2018]
- 0.9 mM for O-acetyl-L-serine (pH 7.2, 25°C, recombinant mutant E333D); Saccharomyces cerevisiae [Hopwood 2014]
- 0.909 mM for L-cystine; Streptomyces phaeochromogenes [Nagasawa 1984]
- 1 mM for cystathionine; Mus musculus [Bikel 1978]
- 1 mM for L-alanine (racemization, Y123F/Y124F mutant, 20 mM potassium phosphate buffer, pH 7.4, 25°C); Treponema denticola [Cellini 2004]
- 1.08 mM for L-cysteine (pH 7.6, 37°C); Streptococcus oralis [Yoshida 2002a]
- 1.11 mM for L-cystathionine (mutant enzyme E48D, in 50 mM potassium phosphate, pH 7.8, at 25°C); Saccharomyces cerevisiae [Farsi 2009]
- 1.153 mM for (DL)-homocysteine (pH 8.0, 37°C); Oenococcus oeni [Knoll 2011]
- 1.16 mM for L-cysteine (pH 7.6, 37°C); Streptococcus salivarius [Yoshida 2002a]
- 1.2 mM for L-cysteine (pH 7.2, 25°C, recombinant mutant E333A); Saccharomyces cerevisiae [Hopwood 2014]
- 1.21 mM for beta-chloro-L-alanine (wild type, 20 mM potassium phosphate buffer, pH 7.4, 25°C); Treponema denticola [Cellini 2004]
- 1.29 mM for L-cystine (pH 8.0, 37°C); Streptococcus anginosus [Yoshida 2002b]
- 1.4 mM for O-acetyl-L-serine (pH 7.2, 25°C, recombinant mutant E48D); Saccharomyces cerevisiae [Hopwood 2014]
- 1.417 mM for (DL)-homocysteine (pH 8.0, 37°C); Oenococcus oeni [Knoll 2011]
- 1.5 mM for djenkolic acid (mutant S77A, pH 9.0, 40°C); Toxoplasma gondii [Maresi 2018]
- 1.5 mM for O-acetyl-L-serine (pH 7.2, 25°C, recombinant mutant E48A); Saccharomyces cerevisiae [Hopwood 2014]
- 1.5 mM for O-acetyl-L-serine (pH 7.2, 25°C, recombinant mutant E48Q/E333Q); Saccharomyces cerevisiae [Hopwood 2014]
- 1.8 mM for L-cysteine (pH 7.2, 25°C, recombinant mutant E333D); Saccharomyces cerevisiae [Hopwood 2014]
- 1.9 mM for L-cysteine (wild type enzyme, in 50 mM sodium phosphate buffer (pH 8.2) , at 37°C); Homo sapiens [Huang 2009]
- 10 mM for D-alanine (racemization, wild type, 20 mM potassium phosphate buffer, pH 7.4, 25°C); Treponema denticola [Cellini 2004]
- 10 mM for L-alanine (racemization, wild type, 20 mM potassium phosphate buffer, pH 7.4, 25°C); Treponema denticola [Cellini 2004]
- 10.6 mM for L-cystathionine (pH 7.6, 37°C); Streptococcus sobrinus [Yoshida 2002a]
- 11.1 mM for L-cystathionine (pH 7.6, 37°C); Streptococcus anginosus [Yoshida 2002a]
- 11.2 mM for L-cystathionine (pH 7.6, 37°C); Streptococcus oralis [Yoshida 2002a]
- 11.77 mM for beta-chloro-L-alanine (mutant enzyme C136V, at pH 8.0 and 37°C); Rattus norvegicus [Araki 2023]
- 11.8 mM for L-cystathionine (pH 7.6, 37°C); Streptococcus mutans [Yoshida 2002a]
- 12 mM for L-cystathionine (pH 7.2, 25°C, recombinant mutant E333A); Saccharomyces cerevisiae [Hopwood 2014]
- 12 mM for L-cystathionine (pH 7.2, 25°C, recombinant mutant E333D); Saccharomyces cerevisiae [Hopwood 2014]
- 12.5 mM for L-homoserine; Streptomyces phaeochromogenes [Nagasawa 1984]
- 13 mM for L-cystathionine (pH 7.2, 25°C, recombinant mutant E333Q); Saccharomyces cerevisiae [Hopwood 2014]
- 13.13 mM for S-methyl-L-cysteine (pH 8.0, 37°C); Streptococcus anginosus [Yoshida 2002b]
- 14.3 mM for L-alanine (racemization, Y123F mutant, 20 mM potassium phosphate buffer, pH 7.4, 25°C); Treponema denticola [Cellini 2004]
- 2.2 mM for O-acetyl-L-serine (pH 7.2, 25°C, recombinant mutant E333A); Saccharomyces cerevisiae [Hopwood 2014]
- 2.39 mM for beta-chloro-L-Ala; Streptomyces phaeochromogenes [Nagasawa 1984]
- 2.4 mM for L-cystathionine (mutant S77A, pH 9.0, 40°C); Toxoplasma gondii [Maresi 2018]
- 2.46 mM for L-cysteine (pH 7.6, 37°C); Streptococcus mutans [Yoshida 2002a]
- 2.5 mM for O-acetyl-L-serine (pH 7.2, 25°C, recombinant wild-type enzyme); Saccharomyces cerevisiae [Hopwood 2014]
- 2.75 mM for L-cysteine; Homo sapiens [Sun 2009]
- 2.75 mM for S-(2-aminoethyl)-L-cysteine (pH 8.0, 37°C); Streptococcus anginosus [Yoshida 2002b]
- 2.9 mM for O-acetyl-L-serine (pH 7.2, 25°C, recombinant mutant E48A/E333A); Saccharomyces cerevisiae [Hopwood 2014]
- 20 mM for L-alanine (racemization, Y124F mutant, 20 mM potassium phosphate buffer, pH 7.4, 25°C); Treponema denticola [Cellini 2004]
- 22.4 mM for D-alanine (racemization, Y123F mutant, 20 mM potassium phosphate buffer, pH 7.4, 25°C); Treponema denticola [Cellini 2004]
- 25.3 mM for D-alanine (racemization, Y124F mutant, 20 mM potassium phosphate buffer, pH 7.4, 25°C); Treponema denticola [Cellini 2004]
- 25.5 mM for L-cystathionine (pH 7.6, 37°C); Streptococcus salivarius [Yoshida 2002a]
- 28.41 mM for 3-chloro-DL-alanine (pH 8.0, 37°C); Streptococcus anginosus [Yoshida 2002b]
- 3.2 mM for beta-chloro-L-alanine (Y124F mutant, 20 mM potassium phosphate buffer, pH 7.4, 25°C); Treponema denticola [Cellini 2004]
- 3.27 mM for DL-cystathionine (pH 8.0, 37°C); Streptococcus anginosus [Yoshida 2002b]
- 3.3 mM for L-cysteine (mutant enzyme E339K, in 50 mM sodium phosphate buffer (pH 8.2) , at 37°C); Homo sapiens [Huang 2009]
- 3.36 mM for DL-cystathionine (native enzyme, pH not specified in the publication, temperature not specified in the publication); Aspergillus carneus [El-Sayed 2015b]
- 3.4 mM for Cys; Treponema denticola [Chu 1999]
- 3.4 mM for DL-cystathionine (protein bound to polyethylene glycol, pH not specified in the publication, temperature not specified in the publication); Aspergillus carneus [El-Sayed 2015b]
- 3.4 mM for L-cysteine (for variant I403); Homo sapiens [Zhu 2008]
- 3.5 mM for L-cysteine (for variant S403); Homo sapiens [Zhu 2008]
- 4.1 mM for L-cysteine (for mutant T67I); Homo sapiens [Zhu 2008]
- 4.4 mM for O-acetyl-L-serine (pH 7.2, 25°C, recombinant mutant E48Q); Saccharomyces cerevisiae [Hopwood 2014]
- 5.18 mM for DL-vinylglycine; Streptomyces phaeochromogenes [Nagasawa 1984]
- 5.2 mM for L-cystathionine (mutant enzyme E333A, in 50 mM potassium phosphate, pH 7.8, at 25°C); Saccharomyces cerevisiae [Farsi 2009]
- 5.3 mM for O-acetyl-L-serine (pH 7.2, 25°C, recombinant mutant E333Q); Saccharomyces cerevisiae [Hopwood 2014]
- 5.4 mM for L-homocysteine (for variant S403); Homo sapiens [Zhu 2008]
- 6.1 mM for L-cystathionine (mutant N360S, pH 9.0, 40°C); Toxoplasma gondii [Maresi 2018]
- 6.13 mM for beta-chloro-L-alanine (mutant enzyme C171V, at pH 8.0 and 37°C); Rattus norvegicus [Araki 2023]
- 7 mM for L-homocysteine (for variant I403); Homo sapiens [Zhu 2008]
- 7.57 mM for beta-chloro-L-alanine (wild type enzyme, at pH 8.0 and 37°C); Rattus norvegicus [Araki 2023]
- 7.7 mM for L-cysteine (mutant enzyme E339A, in 50 mM sodium phosphate buffer (pH 8.2) , at 37°C); Homo sapiens [Huang 2009]
- 8 mM for L-homocysteine (for mutant T67I); Homo sapiens [Zhu 2008]
- 8.4 mM for beta-chloro-L-alanine (mutant enzyme C136V/C171V, at pH 8.0 and 37°C); Rattus norvegicus [Araki 2023]
- 8.7 mM for L-cystathionine (pH 7.6, 37°C); Streptococcus gordonii [Yoshida 2002a]

kcat:
- 0.0035 s-1 for O-acetyl-L-serine (pH 7.2, 25°C, recombinant mutant E48D/E333D); Saccharomyces cerevisiae [Hopwood 2014]
- 0.0045 s-1 for O-acetyl-L-serine (pH 7.2, 25°C, recombinant mutant E333D); Saccharomyces cerevisiae [Hopwood 2014]
- 0.0047 s-1 for O-acetyl-L-serine (pH 7.2, 25°C, recombinant mutant E48A/E333A); Saccharomyces cerevisiae [Hopwood 2014]
- 0.0053 s-1 for O-acetyl-L-serine (pH 7.2, 25°C, recombinant mutant E48D); Saccharomyces cerevisiae [Hopwood 2014]
- 0.0058 s-1 for O-acetyl-L-serine (pH 7.2, 25°C, recombinant mutant E333A); Saccharomyces cerevisiae [Hopwood 2014]
- 0.007 s-1 for L-cysteine (mutant N360S, pH 9.0, 40°C); Toxoplasma gondii [Maresi 2018]
- 0.009 s-1 for L-cysteine (wild-type, pH 9.0, 40°C); Toxoplasma gondii [Maresi 2018]
- 0.0092 s-1 for O-acetyl-L-serine (pH 7.2, 25°C, recombinant mutant E48Q/E333Q); Saccharomyces cerevisiae [Hopwood 2014]
- 0.0097 s-1 for O-acetyl-L-serine (pH 7.2, 25°C, recombinant wild-type enzyme); Saccharomyces cerevisiae [Hopwood 2014]
- 0.0102 s-1 for O-acetyl-L-serine (pH 7.2, 25°C, recombinant mutant E333Q); Saccharomyces cerevisiae [Hopwood 2014]
- 0.0124 s-1 for O-acetyl-L-serine (pH 7.2, 25°C, recombinant mutant E48Q); Saccharomyces cerevisiae [Hopwood 2014]
- 0.0142 s-1 for O-acetyl-L-serine (pH 7.2, 25°C, recombinant mutant E48A); Saccharomyces cerevisiae [Hopwood 2014]
- 0.02 s-1 for L-cystathionine (for mutante Q240E); Homo sapiens [Zhu 2008]
- 0.029 s-1 for L-cysteine (pH 7.2, 25°C, recombinant mutant E48D/E333D); Saccharomyces cerevisiae [Hopwood 2014]
- 0.09 s-1 for L-cysteine (pH 7.2, 25°C, recombinant mutant E48A); Saccharomyces cerevisiae [Hopwood 2014]
- 0.11 s-1 for DL-cystathionine (protein bound to polyethylene glycol, pH not specified in the publication, temperature not specified in the publication); Aspergillus carneus [El-Sayed 2015b]
- 0.11 s-1 for L-cysteine (pH 7.2, 25°C, recombinant mutant E48A/E333A); Saccharomyces cerevisiae [Hopwood 2014]
- 0.12 s-1 for L-cysteine (wild type enzyme, in 50 mM sodium phosphate buffer (pH 8.2) , at 37°C); Homo sapiens [Huang 2009]
- 0.13 s-1 for DL-cystathionine (native enzyme, pH not specified in the publication, temperature not specified in the publication); Aspergillus carneus [El-Sayed 2015b]
- 0.15 s-1 for L-cysteine (pH 7.2, 25°C, recombinant wild-type enzyme); Saccharomyces cerevisiae [Hopwood 2014]
- 0.16 s-1 for L-cysteine (pH 7.2, 25°C, recombinant mutant E48Q/E333Q); Saccharomyces cerevisiae [Hopwood 2014]
- 0.18 s-1 for L-cysteine (pH 7.2, 25°C, recombinant mutant E48Q); Saccharomyces cerevisiae [Hopwood 2014]
- 0.19 s-1 for djenkolic acid (mutant N360S, pH 9.0, 40°C); Toxoplasma gondii [Maresi 2018]
- 0.22 s-1 for djenkolic acid (mutant S77A, pH 9.0, 40°C); Toxoplasma gondii [Maresi 2018]
- 0.24 s-1 for djenkolic acid (wild-type, pH 9.0, 40°C); Toxoplasma gondii [Maresi 2018]
- 0.24 s-1 for L-cystathionine (mutant N360S, pH 9.0, 40°C); Toxoplasma gondii [Maresi 2018]
- 0.24 s-1 for L-cysteine (pH 7.2, 25°C, recombinant mutant E333D); Saccharomyces cerevisiae [Hopwood 2014]
- 0.3 s-1 for L-cysteine (for mutante T67I); Homo sapiens [Zhu 2008]
- 0.32 s-1 for L-cysteine (pH 7.2, 25°C, recombinant mutant E48D); Saccharomyces cerevisiae [Hopwood 2014]
- 0.34 s-1 for L-cysteine (mutant enzyme E339K, in 50 mM sodium phosphate buffer (pH 8.2) , at 37°C); Homo sapiens [Huang 2009]
- 0.39 s-1 for L-cystathionine (mutant enzyme E48F, in 50 mM potassium phosphate, pH 7.8, at 25°C); Saccharomyces cerevisiae [Farsi 2009]
- 0.4 s-1 for L-cysteine; Homo sapiens [Sun 2009]
- 0.45 s-1 for L-cystathionine (for mutante T67I); Homo sapiens [Zhu 2008]
- 0.48 s-1 for L-cystathionine (pH 7.2, 25°C, recombinant mutant E333Q); Saccharomyces cerevisiae [Hopwood 2014]
- 0.5 s-1 for L-cysteine (pH 7.2, 25°C, recombinant mutant E333Q); Saccharomyces cerevisiae [Hopwood 2014]
- 0.54 s-1 for L-cystathionine (pH 7.2, 25°C, recombinant mutant E48A); Saccharomyces cerevisiae [Hopwood 2014]
- 0.67 s-1 for L-cystathionine (mutant enzyme E48A, in 50 mM potassium phosphate, pH 7.8, at 25°C); Saccharomyces cerevisiae [Farsi 2009]
- 0.67 s-1 for L-cysteine (for variante I403); Homo sapiens [Zhu 2008]
- 0.67 s-1 for L-cysteine (for variante S403); Homo sapiens [Zhu 2008]
- 0.69 s-1 for L-cystathionine (mutant enzyme E333A, in 50 mM potassium phosphate, pH 7.8, at 25°C); Saccharomyces cerevisiae [Farsi 2009]
- 0.7 s-1 for L-cystathionine (mutant S77A, pH 9.0, 40°C); Toxoplasma gondii [Maresi 2018]
- 0.76 s-1 for L-cystathionine (mutant enzyme E48D, in 50 mM potassium phosphate, pH 7.8, at 25°C); Saccharomyces cerevisiae [Farsi 2009]
- 0.76 s-1 for L-cysteine (mutant enzyme E339Y, in 50 mM sodium phosphate buffer (pH 8.2) , at 37°C); Homo sapiens [Huang 2009]
- 0.78 s-1 for L-cystathionine (pH 7.2, 25°C, recombinant mutant E333A); Saccharomyces cerevisiae [Hopwood 2014]
- 0.82 s-1 for L-homocysteine (for mutante T67I); Homo sapiens [Zhu 2008]
- 0.9 s-1 for L-cystathionine (native wild type enzyme, in 50 mM potassium phosphate, pH 7.8, at 25°C); Saccharomyces cerevisiae [Farsi 2009]
- 0.98 s-1 for L-cystathionine (pH 7.2, 25°C, recombinant mutant E333D); Saccharomyces cerevisiae [Hopwood 2014]
- 1.29 s-1 for L-cystathionine (pH 7.2, 25°C, recombinant mutant E48Q); Saccharomyces cerevisiae [Hopwood 2014]
- 1.3 s-1 for L-cysteine (pH 7.2, 25°C, recombinant mutant E333A); Saccharomyces cerevisiae [Hopwood 2014]
- 1.4 s-1 for L-cystathionine (pH 7.2, 25°C, recombinant mutant E48D); Saccharomyces cerevisiae [Hopwood 2014]
- 1.44 s-1 for L-cysteine (mutant enzyme E339A, in 50 mM sodium phosphate buffer (pH 8.2) , at 37°C); Homo sapiens [Huang 2009]
- 1.51 s-1 for L-cystathionine (pH 7.2, 25°C, recombinant wild-type enzyme); Saccharomyces cerevisiae [Hopwood 2014]
- 1.7 s-1 for L-cystathionine (for variante S403); Homo sapiens [Zhu 2008]
- 1.81 s-1 for L-cystathionine (His-tagged recombinant wild type enzyme, in 50 mM potassium phosphate, pH 7.8, at 25°C); Saccharomyces cerevisiae [Farsi 2009]
- 1.9 s-1 for cystathionine; Homo sapiens [Steegborn 1999]
- 1.9 s-1 for L-cystathionine (for variante I403); Homo sapiens [Zhu 2008]
- 12 s-1 for Cys; Treponema denticola [Chu 1999]
- 2 s-1 for L-cystathionine (wild-type, pH 9.0, 40°C); Toxoplasma gondii [Maresi 2018]
- 3.5 s-1 for L-homocysteine (for variante S403); Homo sapiens [Zhu 2008]
- 3.7 s-1 for L-homocysteine (for variante I403); Homo sapiens [Zhu 2008]
- 7.5 s-1 for L-cystathionine; Homo sapiens [Sun 2009]

kcat/KM:
- 0.0016 mM-1 s-1 for O-acetyl-L-serine (pH 7.2, 25°C, recombinant mutant E48A/E333A); Saccharomyces cerevisiae [Hopwood 2014]
- 0.0019 mM-1 s-1 for O-acetyl-L-serine (pH 7.2, 25°C, recombinant mutant E333Q); Saccharomyces cerevisiae [Hopwood 2014]
- 0.0026 mM-1 s-1 for O-acetyl-L-serine (pH 7.2, 25°C, recombinant mutant E333A); Saccharomyces cerevisiae [Hopwood 2014]
- 0.0028 mM-1 s-1 for O-acetyl-L-serine (pH 7.2, 25°C, recombinant mutant E48Q); Saccharomyces cerevisiae [Hopwood 2014]
- 0.0037 mM-1 s-1 for L-cystathionine (pH 7.2, 25°C, recombinant mutant E48A/E333A); Saccharomyces cerevisiae [Hopwood 2014]
- 0.0038 mM-1 s-1 for O-acetyl-L-serine (pH 7.2, 25°C, recombinant wild-type enzyme and mutant E48D); Saccharomyces cerevisiae [Hopwood 2014]
- 0.005 mM-1 s-1 for O-acetyl-L-serine (pH 7.2, 25°C, recombinant mutant E333D); Saccharomyces cerevisiae [Hopwood 2014]
- 0.005 mM-1 s-1 for O-acetyl-L-serine (pH 7.2, 25°C, recombinant mutant E48D/E333D); Saccharomyces cerevisiae [Hopwood 2014]
- 0.006 mM-1 s-1 for O-acetyl-L-serine (pH 7.2, 25°C, recombinant mutant E48Q/E333Q); Saccharomyces cerevisiae [Hopwood 2014]
- 0.0088 mM-1 s-1 for L-cystathionine (pH 7.2, 25°C, recombinant mutant E48D/E333D); Saccharomyces cerevisiae [Hopwood 2014]
- 0.01 mM-1 s-1 for O-acetyl-L-serine (pH 7.2, 25°C, recombinant mutant E48A); Saccharomyces cerevisiae [Hopwood 2014]
- 0.0169 mM-1 s-1 for L-cystathionine (pH 7.2, 25°C, recombinant mutant E48Q/E333Q); Saccharomyces cerevisiae [Hopwood 2014]
- 0.018 mM-1 s-1 for L-cysteine (mutant N360S, pH 9.0, 40°C); Toxoplasma gondii [Maresi 2018]
- 0.029 mM-1 s-1 for DL-cystathionine (protein bound to polyethylene glycol, pH not specified in the publication, temperature not specified in the publication); Aspergillus carneus [El-Sayed 2015b]
- 0.036 mM-1 s-1 for L-cystathionine (pH 7.2, 25°C, recombinant mutant E333Q); Saccharomyces cerevisiae [Hopwood 2014]
- 0.039 mM-1 s-1 for L-cystathionine (mutant N360S, pH 9.0, 40°C); Toxoplasma gondii [Maresi 2018]
- 0.04 mM-1 s-1 for DL-cystathionine (native enzyme, pH not specified in the publication, temperature not specified in the publication); Aspergillus carneus [El-Sayed 2015b]
- 0.043 mM-1 s-1 for L-cysteine (wild-type, pH 9.0, 40°C); Toxoplasma gondii [Maresi 2018]
- 0.06 mM-1 s-1 for L-cysteine (pH 7.2, 25°C, recombinant mutant E48D/E333D); Saccharomyces cerevisiae [Hopwood 2014]
- 0.06 mM-1 s-1 for L-cysteine (wild type enzyme, in 50 mM sodium phosphate buffer (pH 8.2) , at 37°C); Homo sapiens [Huang 2009]
- 0.065 mM-1 s-1 for L-cystathionine (pH 7.2, 25°C, recombinant mutant E333A); Saccharomyces cerevisiae [Hopwood 2014]
- 0.082 mM-1 s-1 for L-cystathionine (pH 7.2, 25°C, recombinant mutant E333D); Saccharomyces cerevisiae [Hopwood 2014]
- 0.11 mM-1 s-1 for L-cysteine (mutant enzyme E339K, in 50 mM sodium phosphate buffer (pH 8.2) , at 37°C); Homo sapiens [Huang 2009]
- 0.13 mM-1 s-1 for L-cysteine (pH 7.2, 25°C, recombinant mutant E333D); Saccharomyces cerevisiae [Hopwood 2014]
- 0.132 mM-1 s-1 for L-cystathionine (mutant enzyme E333A, in 50 mM potassium phosphate, pH 7.8, at 25°C); Saccharomyces cerevisiae [Farsi 2009]
- 0.147 mM-1 s-1 for L-cystathionine (mutant enzyme E333Y, in 50 mM potassium phosphate, pH 7.8, at 25°C); Saccharomyces cerevisiae [Farsi 2009]
- 0.15 mM-1 s-1 for djenkolic acid (mutant S77A, pH 9.0, 40°C); Toxoplasma gondii [Maresi 2018]
- 0.19 mM-1 s-1 for L-cysteine (mutant enzyme E339A, in 50 mM sodium phosphate buffer (pH 8.2) , at 37°C); Homo sapiens [Huang 2009]
- 0.21 mM-1 s-1 for L-cysteine (pH 7.2, 25°C, recombinant mutant E48A/E333A); Saccharomyces cerevisiae [Hopwood 2014]
- 0.22 mM-1 s-1 for djenkolic acid (mutant N360S, pH 9.0, 40°C); Toxoplasma gondii [Maresi 2018]
- 0.29 mM-1 s-1 for L-cystathionine (mutant S77A, pH 9.0, 40°C); Toxoplasma gondii [Maresi 2018]
- 0.31 mM-1 s-1 for L-cysteine (pH 7.2, 25°C, recombinant mutant E48Q/E333Q); Saccharomyces cerevisiae [Hopwood 2014]
- 0.43 mM-1 s-1 for L-cysteine (mutant enzyme E339Y, in 50 mM sodium phosphate buffer (pH 8.2) , at 37°C); Homo sapiens [Huang 2009]
- 0.47 mM-1 s-1 for djenkolic acid (wild-type, pH 9.0, 40°C); Toxoplasma gondii [Maresi 2018]
- 0.49 mM-1 s-1 for L-cystathionine (mutant enzyme E48F, in 50 mM potassium phosphate, pH 7.8, at 25°C); Saccharomyces cerevisiae [Farsi 2009]
- 0.49 mM-1 s-1 for L-cysteine (pH 7.2, 25°C, recombinant mutant E333Q); Saccharomyces cerevisiae [Hopwood 2014]
- 0.68 mM-1 s-1 for L-cystathionine (mutant enzyme E48D, in 50 mM potassium phosphate, pH 7.8, at 25°C); Saccharomyces cerevisiae [Farsi 2009]
- 0.71 mM-1 s-1 for L-cystathionine (pH 7.2, 25°C, recombinant mutant E48A); Saccharomyces cerevisiae [Hopwood 2014]
- 0.72 mM-1 s-1 for L-cysteine (pH 7.2, 25°C, recombinant mutant E48D); Saccharomyces cerevisiae [Hopwood 2014]
- 0.8 mM-1 s-1 for L-cysteine (pH 7.2, 25°C, recombinant mutant E48A); Saccharomyces cerevisiae [Hopwood 2014]
- 0.81 mM-1 s-1 for L-cysteine (pH 7.2, 25°C, recombinant mutant E333A); Saccharomyces cerevisiae [Hopwood 2014]
- 0.82 mM-1 s-1 for L-cystathionine (mutant enzyme E48A, in 50 mM potassium phosphate, pH 7.8, at 25°C); Saccharomyces cerevisiae [Farsi 2009]
- 1.02 mM-1 s-1 for L-cysteine (pH 7.2, 25°C, recombinant mutant E48Q); Saccharomyces cerevisiae [Hopwood 2014]
- 1.4 mM-1 s-1 for L-cystathionine (pH 7.2, 25°C, recombinant mutant E48Q); Saccharomyces cerevisiae [Hopwood 2014]
- 1.59 mM-1 s-1 for L-cystathionine (pH 7.2, 25°C, recombinant mutant E48D); Saccharomyces cerevisiae [Hopwood 2014]
- 1.7 mM-1 s-1 for L-cysteine (pH 7.2, 25°C, recombinant wild-type enzyme); Saccharomyces cerevisiae [Hopwood 2014]
- 1.98 mM-1 s-1 for L-cystathionine (native wild type enzyme, in 50 mM potassium phosphate, pH 7.8, at 25°C); Saccharomyces cerevisiae [Farsi 2009]
- 2.1 mM-1 s-1 for L-cystathionine (pH 7.2, 25°C, recombinant wild-type enzyme); Saccharomyces cerevisiae [Hopwood 2014]
- 2.2 mM-1 s-1 for L-cystathionine (wild-type, pH 9.0, 40°C); Toxoplasma gondii [Maresi 2018]
- 4.3 mM-1 s-1 for L-cystathionine (His-tagged recombinant wild type enzyme, in 50 mM potassium phosphate, pH 7.8, at 25°C); Saccharomyces cerevisiae [Farsi 2009]

Enzyme: EC 4.4.1.1: cystathionine gamma-lyase.

References:
[Flavin 1964] Flavin, M.; Segal, A. Purification and properties of the cystathionine gamma-cleavage enzyme of Neurospora (1964), J. Biol. Chem., 239, 2220-2227.
[Bikel 1978] Bikel, I.; Pavlatos, T.N.; Livingston, D.M. Purification and subunit structure of mouse liver cystathionase (1978), Arch. Biochem. Biophys., 186, 168-174.
[Chu 1999] Chu, L.; Ebersole, J.L.; Kurzban, G.P.; Holt, S.C. Cystalysin, a 46-kDa L-cysteine desulfhydrase from Treponema denticola: biochemical and biophysical characterization (1999), Clin. Infect. Dis., 28, 442-450.
[Steegborn 1999] Steegborn, C.; Clausen, T.; Sondermann, P.; Jacob, U.; Worbs, M.; Marinkovic, S.; Huber, R.; Wahl, M.C. Kinetics and inhibition of recombinant human cystathionine gamma-lyase. Toward the rational control of transsulfuration (1999), J. Biol. Chem., 274, 12675-12684.
[Nagasawa 1984] Nagasawa, T.; Kanzaki, H.; Yamada, H. Cystathionine gamma-lyase of Streptomyces phaeochromogenes. The occurrence of cystathionine gamma-lyase in filamentous bacteria and its purification and characterization (1984), J. Biol. Chem., 259, 10393-10403.
[Yoshida 2002a] Yoshida, Y.; Negishi, M.; Amano, A.; Oho, T.; Nakano, Y. Differences in the betaC-S lyase activities of viridans group streptococci (2002), Biochem. Biophys. Res. Commun., 300, 55-60.
[Yamagata 2002] Yamagata, S.; Isaji, M.; Yamane, T.; Iwama, T. Substrate inhibition of L-cysteine alpha,beta-elimination reaction catalyzed by L-cystathionine gamma-lyase of Saccharomyces cerevisiae (2002), Biosci. Biotechnol. Biochem., 66, 2706-2709.
[Yoshida 2002b] Yoshida, Y.; Nakano, Y.; Amano, A.; Yoshimura, M.; Fukamachi, H.; Oho, T.; Koga, T. lcd from Streptococcus anginosus encodes a C-S lyase with alpha,beta-elimination activity that degrades L-cysteine (2002), Microbiology, 148, 3961-3970.
[Okuno 2005] Okuno, T.; Motobayashi, S.; Ueno, H.; Nakamuro, K. Identification of mouse selenomethionine alpha,gamma-elimination enzyme: cystathionine gamma-lyase catalyzes its reaction to generate methylselenol (2005), Biol. Trace Elem. Res., 108, 245-257.
[Cellini 2004] Cellini, B.; Bertoldi, M.; Paiardini, A.; D'Aguanno, S.; Voltattorni, C.B. Site-directed mutagenesis provides insight into racemization and transamination of alanine catalyzed by Treponema denticola cystalysin (2004), J. Biol. Chem., 279, 36898-36905.
[Zhu 2008] Zhu, W.; Lin, A.; Banerjee, R. Kinetic properties of polymorphic variants and pathogenic mutants in human cystathionine gamma-lyase (2008), Biochemistry, 47, 6226-6232.
[Sun 2009] Sun, Q.; Collins, R.; Huang, S.; Holmberg-Schiavone, L.; Anand, G.S.; Tan, C.H.; van-den-Berg, S.; Deng, L.W.; Moore, P.K.; Karlberg, T.; Sivaraman, J. Structural basis for the inhibition mechanism of human cystathionine {gamma}-lyase, an enzyme responsible for the production of H2S (2009), J. Biol. Chem., 284, 3076-3085.
[Farsi 2009] Farsi, A.; Lodha, P.H.; Skanes, J.E.; Los, H.; Kalidindi, N.; Aitken, S.M. Interconversion of a pair of active-site residues in Escherichia coli cystathionine gamma-synthase, E. coli cystathionine beta-lyase, and Saccharomyces cerevisiae cystathionine gamma-lyase and development of tools for the investigation of their mechanisms (2009), Biochem. Cell Biol., 87, 445-457.
[Huang 2009] Huang, S.; Chua, J.H.; Yew, W.S.; Sivaraman, J.; Moore, P.K.; Tan, C.H.; Deng, L.W. Site-directed mutagenesis on human cystathionine-gamma-lyase reveals insights into the modulation of H2S production (2009), J. Mol. Biol., 396, 708-718.
[Knoll 2011] Knoll, C.; du Toit, M.; Schnell, S.; Rauhut, D.; Irmler, S. Cloning and characterisation of a cystathionine beta/gamma-lyase from two Oenococcus oeni oenological strains (2011), Appl. Microbiol. Biotechnol., 89, 1051-1060.
[Hopwood 2014] Hopwood, E.M.; Ahmed, D.; Aitken, S.M. A role for glutamate-333 of Saccharomyces cerevisiae cystathionine gamma-lyase as a determinant of specificity (2014), Biochim. Biophys. Acta, 1844, 465-472.
[Asimakopoulou 2013] Asimakopoulou, A.; Panopoulos, P.; Chasapis, C.T.; Coletta, C.; Zhou, Z.; Cirino, G.; Giannis, A.; Szabo, C.; Spyroulias, G.A.; Papapetropoulos, A. Selectivity of commonly used pharmacological inhibitors for cystathionine beta synthase (CBS) and cystathionine gamma lyase (CSE) (2013), Br. J. Pharmacol., 169, 922-932.
[Giordana 2014] Giordana, L.; Mantilla, B.S.; Santana, M.; Silber, A.M.; Nowicki, C. Cystathionine gamma-lyase, an enzyme related to the reverse transsulfuration pathway, is functional in Leishmania spp. (2014), J. Eukaryot. Microbiol., 61, 204-213.
[Bhattacharjee 2017] Bhattacharjee, A.; Sinha, A.; Ratia, K.; Yin, L.; Delgado-Rivera, L.; Petukhov, P.A.; Thatcher, G.R.J.; Wardrop, D.J. 2-Arylidene hydrazinecarbodithioates as potent, selective inhibitors of cystathionine gamma-lyase (CSE) (2017), ACS Med. Chem. Lett., 8, 1241-1245 .
[Maresi 2018] Maresi, E.; Janson, G.; Fruncillo, S.; Paiardini, A.; Vallone, R.; Dominici, P.; Astegno, A. Functional characterization and structure-guided mutational analysis of the transsulfuration enzyme cystathionine gamma-lyase from Toxoplasma gondii (2018), Int. J. Mol. Sci., 19, 2111 .
[El-Sayed 2015b] El-Sayed, A.S.; Yassin, M.A.; Khalaf, S.A.; El-Batrik, M.; Ali, G.S.; Esener, S. Biochemical and pharmacokinetic properties of PEGylated cystathionine gamma-lyase from Aspergillus carneus KF723837 (2015), J. Mol. Microbiol. Biotechnol., 25, 301-310 .
[Araki 2023] Araki, S.; Takata, T.; Ono, K.; Sawa, T.; Kasamatsu, S.; Ihara, H.; Kumagai, Y.; Akaike, T.; Watanabe, Y.; Tsuchiya, Y. Cystathionine gamma-lyase self-inactivates by polysulfidation during cystine metabolism (2023), Int. J. Mol. Sci., 24, 9982.